# NsrR - Rhodobacterales

Organism: Rhodobacterales
Source: RegPrecise 3
Regulator type: Transcription factor
Regulation mode: repressor
Genomes: Hyphomonas neptunium ATCC 15444 (3 genes); Silicibacter pomeroyi DSS-3 (12 genes); Oceanicola batsensis HTCC2597 (2 genes); Roseovarius sp. 217 (11 genes); Paracoccus denitrificans PD1222 (5 genes)
Most common sites: TAGGTATTGTAAATACCGA, TCGGTATTTACAATACCTA, TAGGACTTGAAAATACCTA, TAGGTATTTAAAATACCTA, TAGGTATTTTAAATACCTA, TAAGTATTTCCAATACCTA

Regulated gene orthologs, most conserved first:
- nsrR (Nitrite-sensitive transcriptional repressor NsrR): 4 of 5 genomes (HNE_1541, OB2597_05195, ROS217_02155, Pden_3024)
- PF01152 (Truncated hemoglobin): 4 of 5 genomes (HNE_1540, SPOA0192, OB2597_05190, ROS217_02150)
- dnrN (Nitric oxide-dependent regulator DnrN or NorA): 3 of 5 genomes (HNE_1539, ROS217_02145, Pden_3025)
- ccoN (Cytochrome c oxidase subunit CcoN (EC 1.9.3.1)): 2 of 5 genomes (SPOA0190, ROS217_02160)
- ccoO (Cytochrome c oxidase subunit CcoO (EC 1.9.3.1)): 2 of 5 genomes (SPOA0189, ROS217_02165)
- ccoQ (Cytochrome c oxidase subunit CcoQ (EC 1.9.3.1)): 2 of 5 genomes (SPOA0188, ccoQ)
- ccoP (Cytochrome c oxidase subunit CcoP (EC 1.9.3.1)): 2 of 5 genomes (SPOA0187, ROS217_02175)
- PF09955 (membrane protein): 1 of 5 genomes (SPOA0191)
- cyoA (Cytochrome c oxidase (B(O/a)3-type) chain II (EC 1.9.3.1)): 1 of 5 genomes (SPOA0185)
- cyoB (Cytochrome c oxidase (B(O/a)3-type) chain I (EC 1.9.3.1)): 1 of 5 genomes (SPOA0184)
- PF02630 (Cytochrome oxidase biogenesis protein Sco1/SenC/PrrC, putative copper metallochaperone): 1 of 5 genomes (SPOA0183)
- PF01226 (Formate/nitrite family of transporters): 1 of 5 genomes (SPOA0181)
- PF01812 (5-formyltetrahydrofolate cyclo-ligase (EC 6.3.3.2)): 1 of 5 genomes (ROS217_14296)
- nnrU (NnrU family protein, required for expression of nitric oxide and nitrite reductases (Nir and Nor)): 1 of 5 genomes (ROS217_14306)
- hmp (Flavohemoprotein (Hemoglobin-like protein) (Flavohemoglobin) (Nitric oxide dioxygenase) (EC 1.14.12.17)): 1 of 5 genomes (Pden_1689)
- nsrR2 (Nitrite-sensitive transcriptional repressor NsrR): 1 of 5 genomes (Pden_1690)

Biological process: Nitrosative stress response
Effector: Nitric oxide
Regulator family: Rrf2
